Data on one enzyme class from the literature (BRENDA) (part 3 of 13)
Reaction: acyl-CoA + cholesterol = CoA + cholesterol ester

Substrates and products (continued):
- palmitoleoyl-CoA + cholesterol -> CoA + cholesteryl palmitoleate (91% of the activity with oleoyl-CoA); Saccharomyces cerevisiae [Taketani 1979]
- palmitoyl-CoA + cholesterol -> CoA + cholesteryl palmitate; Rattus norvegicus, Saccharomyces cerevisiae, Mus musculus, Gallus gallus, Bos taurus, Oryctolagus cuniculus [Sgoutas 1970, Billheimer 1985, Chang 1983, Marco 1986, Suckling 1983, Kaduce 1978, Benfatti 2007]
- palmitoyl-CoA + cholesterol -> CoA + cholesteryl palmitate (47% of the activity with oleoyl-CoA); Saccharomyces cerevisiae [Taketani 1979]
- palmitoyl-CoA + cholesterol -> CoA + cholesteryl palmitate (approximately 50% of the activity with oleoyl-CoA); Rattus norvegicus [Chang 1983]
- pregnenolone + oleoyl-CoA -> 20-oxopregn-5-en-3beta-yl (9Z)-octadec-9-enoate + CoA (without cholesterol, pregnenolone is a poor ACAT substrate, with cholesterol, the Vmax for PREG esterification increases by 100fold); Homo sapiens [Rogers 2012]
- pregnenolone + oleoyl-CoA -> 20-oxopregn-5-en-3beta-yl (9Z)-octadec-9-enoate + CoA (without cholesterol, pregnenolone is a poor ACAT substrate, with cholesterol, the Vmax for pregnenolone esterification increases by 100fold); Homo sapiens [Rogers 2012]
- stearoyl-CoA + cholesterol -> CoA + cholesteryl stearate; Rattus norvegicus, Homo sapiens [Billheimer 1985, Chang 1983, Chang 2010]
- stearyl-CoA + cholesterol -> CoA + cholesteryl stearate; Rattus norvegicus [Chang 1983]

Cofactors:
- CoA; Homo sapiens [Simpson 1980, Chang 1997]
- CoA (required by the in-situ acyl-CoA production); Rattus norvegicus, Saccharomyces cerevisiae [Sgoutas 1970, Taketani 1979, Balasubramaniam 1978, Chang 1997]

Metals and ions:
- Ca2+ (stimulates); Bos taurus [Suckling 1983]
- Mg2+; Rattus norvegicus [Suckling 1983]
- Mg2+ (required); Rattus norvegicus [Kwok 1984]
- Mg2+ (required for the acylation of free cholesterol); Rattus norvegicus [Sgoutas 1970]
- Mg2+ (stimulates); Bos taurus [Suckling 1983]

Activators (+):
- enzyme ACAT1 can be activated by a variety of sterols. All sterols that possess the iso-octyl side chain including cholesterol, oxysterols, various plant sterols can all be activators of ACAT. Pregnenolone can only be an ACAT substrate because it lacks the iso-octyl side chain required to be an ACAT activator. The unnatural cholesterol analogs epi-cholesterol (with 3-alpha OH in steroid ring B) and ent-cholesterol (the mirror image of cholesterol) contain the iso-octyl side chain but do not have the 3-beta OH at C-3. Thus, they can only serve as activators and cannot serve as substrates; Homo sapiens, Mus musculus [Rogers 2015]
- enzyme ACAT1 can be activated by a variety of sterols. All sterols that possess the iso-octyl side chain including cholesterol, oxysterols, various plant sterols can all be activators of ACAT. Pregnenolone can only be an ACAT substrate because it lacks the iso-octyl side chain required to be an ACAT activator. The unnatural cholesterol analogs epi-cholesterol (with 3-alpha OH in steroid ring B) and ent-cholesterol (the mirror image of cholesterol) contain the iso-octyl side chain but do not have the 3-beta OH at C-3. Thus, they can only serve as activators and cannot serve as substrates. When pregnenolone and cholesterol (or other sterol analogues) are both present, binding of cholesterol at site A causes conformational changes, enabling the enzyme to increase the rate of esterification reaction much more efficiently; Homo sapiens [Rogers 2015]
- regulation by sterol; Cricetulus griseus, Cavia porcellus, Mus musculus, Homo sapiens, Rattus norvegicus, Sus scrofa, Oryctolagus cuniculus, Platyrrhini, Columba sp. [Chang 1983, Chang 1997]
- 25-hydroxycholesterol; Homo sapiens, Rattus norvegicus [Chang 1997]
- 25-hydroxycholesterol (activates); Rattus norvegicus, Homo sapiens [Erickson 1980, Suckling 1983, Cheng 1995]
- 25-hydroxycholesterol (not stimulatory); Bos taurus [Suckling 1983]
- 25-hydroxycholesterol (stimulates enzyme activity in liver microsomes in vitro with half-maximal stimulation at 0.0168 mM oxysterol. A major part of the activation of microsomal enzyme is not ascribable to increased substrate availability for the enzyme); Rattus norvegicus [Bhuvaneswaran 1997]
- 6-ketocholestanol (added at high concentration causes modest increase in enzyme activity); Homo sapiens [Cheng 1995]
- 7-ketocholesterol (added at high concentration causes modest increase in enzyme activity); Homo sapiens [Cheng 1995]
- 7-oxocholesterol; Homo sapiens [Rogers 2012]
- albumin; Homo sapiens, Rattus norvegicus [Billheimer 1985, Brecher 1980]
- albumin (required in the assay medium to prevent the high concentration of oleoly-CoA from inhibiting the enzyme presumably by disrupting the microsomal membrane); Rattus norvegicus [Billheimer 1985]
- albumin (stimulates); Gallus gallus, Oryctolagus cuniculus [Marco 1986, Brecher 1980]
- albumin (stimulates, effect is dependent on oleoyl-CoA concentration); Homo sapiens [Helgerud 1981]
- ATP (slight stimulation); Homo sapiens [Simpson 1980]
- cholate (increase of activity in cholate-fed animals); Rattus norvegicus [Erickson 1980]
- cholesterol; Cricetulus griseus, Homo sapiens, Rattus norvegicus [Chang 1983, Chang 1997, Chang 2010]
- cholesterol (ACAT2 is transcriptionally regulated by cholesterol); Homo sapiens [Pramfalk 2007]
- cholesterol (acts as a strong activator and as a substrate); Homo sapiens [Rogers 2012]
- cholesterol (addition of cholesterol to frozen microsomes prepared from unfrozen liver tissue increases the enzyme activity); Homo sapiens [Einarsson 1989]
- cholesterol (addition of cholesterol to microsomes prepared from frozen liver tissue does not further increase the enzyme activity); Homo sapiens [Einarsson 1989]
- cholesterol (day 40 samples, exogenous, added as phosphatidylcholine liposomes, concentration-dependent increase in activity); Alligator mississippiensis [Vajda 1999]
- cholesterol (day 50 and 60 samples: not stimulatory); Alligator mississippiensis [Vajda 1999]
- cholesterol (exogenous cholesterol in the liposomes is absolutely necessary for activity of the reconstituted enzyme); Cricetulus griseus, Homo sapiens [Cadigan 1988]
- cholesterol (exogenous, 25% increase of adrenal microsome activity and 2fold increase of activity in liver); Rattus norvegicus [Brecher 1980]
- cholesterol (exogenous, added as phosphatidylcholine liposome or in acetone solution, stimulates); Platyrrhini [Chang 1983, Chang 1997]
- cholesterol (exogenous, delivered as a Triton WR-1339 detergent dispersion, increases activity); Rattus norvegicus [Chang 1983]
- cholesterol (exogenous, in liposomes or in organic solvent, stimulates); Rattus norvegicus [Suckling 1983]
- cholesterol (exogenous, not stimulatory); Homo sapiens, Sus scrofa, Oryctolagus cuniculus, Bos taurus [Chang 1983, Simpson 1980, Brecher 1980, Suckling 1983]
- cholesterol (increase of activity in cholesterol-fed animals); Rattus norvegicus [Erickson 1980]
- cholesterol (presence of cholesterol stimulates reaction of ACAT1 with sitosterol up to 3fold, reaction of ACAT2 is only moderately activated); Homo sapiens [Liu 2005]
- cholesterol (serves as an enzyme activator in vitro, in addition to its role as an enzyme substrate); Homo sapiens [Cheng 1995]
- cholesterol (significant activation of reaction with 7-ketocholesterol as substrate, decrease in Hill coefficient from 3.0 without cholesterol to 1.1 with cholesterol); Homo sapiens [Zhang 2003]
- ent-cholesterol; Homo sapiens, Mus musculus [Rogers 2015]
- epi-cholesterol; Homo sapiens, Mus musculus [Rogers 2015]
- liver fatty acid binding protein/bovine serum albumin (small increase in activity); Homo sapiens [Kerkhoff 1997]
- low density lipoprotein; Mus musculus [Uelmen 1995]
- low density lipoprotein (increase of activity); Cricetulus griseus [Doolittle 1982b]
- Mevalonolactone (intragastric administration, increasing sterol biosynthesis and increasing enzyme activity); Rattus norvegicus [Erickson 1980]
- phosphatidylethanolamine (weak stimulatory effect on activity); Sus scrofa [Doolittle 1982a]
- sitosterol; Homo sapiens [Rogers 2012]
- sitosterol (weak activator); Homo sapiens [Rogers 2012]
- TNF-alpha (up-regulating of ACAT1 expression); Homo sapiens [He 2007]

Inhibitors (-):
- corticosterone, cortisol and estriol have little effect, enzyme activity in placenta may be regulated by endogenously synthesized steroid hormones; Homo sapiens [Simpson 1980]
- design and synthesis of simple, potent and selective non-ring-A pyripyropene A-based inhibitors of acyl-coenzyme A:cholesterol acyltransferase 2 (ACAT2), overview. Natural product pyripyropene A (PPPA) and its analogues are the only chemical type ACAT2-specific inhibitors and are isolated from the fungal strain Aspergillus fumigatus strain FO-12897; Homo sapiens [Zhan 2015]
- development of potent and isozyme-selective inhibitors toward acyl-CoA:cholesterol acyltransferase 2, ACAT2, synthesis of pyripyropene A derivatives with a 7-O-substituted benzoyl substituent that significantly exhibit more potent ACAT2 inhibitory activity and higher ACAT2 isozyme selectivity than pyripyropene A, structure-activity relationship of pyripyropene A derivatives as potent and selective ACAT2 inhibitors, overview; development of potent and isozyme-selective inhibitors toward acyl-CoA:cholesterol acyltransferase 2, ACAT2, synthesis of pyripyropene A derivatives with a 7-O-substituted benzoyl substituent that significantly exhibit more potent ACAT2 inhibitory activity and higher ACAT2 isozyme selectivity than pyripyropene A, structure-activity relationship of pyripyropene A derivatives as potent and selective ACAT2 inhibitors, overview; Homo sapiens [Ohtawa 2013a, Ohtawa 2013b]
- enhancement of inactivation of the enzyme by ATP/Mg, NaF and a heat-labile cytosolic factor is consistent with a protein kinase-catalyzed phosphorilation being involved in the short term regulation of the enzyme; Rattus norvegicus [Kwok 1984]
- not inhibitory: polyoxin D, amphotericin B, nikkomycin Z; Candida albicans [Kim 2004]
- poly(ADP-ribose) polymerase inhibition in foam cells resulted in significant sensitization to 7-ketocholesterol by increasing cellular-toxic-free cholesterol, potentially through a down-regulation of ACAT-1 expression; Mus musculus [Hans 2008]
- regulation by non-sterol agents; Cavia porcellus, Columba sp., Cricetulus griseus, Homo sapiens, Mus musculus, Platyrrhini, Rattus norvegicus, Sus scrofa [Chang 1997]
- regulation by non-sterol agents; the inhibitor CI-976 given to cholesterol-fed rabbits prevents the accumulation of monocyte-macrophages within a pre-established iliac-femoral lesion and significantly reduces foam cell area; Oryctolagus cuniculus [Chang 1997]
- synthesis and structure-activity relationship of pyripyropene A derivatives as potent and selective acyl-CoA:cholesterol acyltransferase 2 (ACAT2) inhibitors, overview; synthesis and structure-activity relationship of pyripyropene A derivatives as potent and selective acyl-CoA:cholesterol acyltransferase inhibitors, overview; Homo sapiens [Ohtawa 2013c]
- (1R)-1-(5,8-dihydroxy-1,4-dioxo-1,4-dihydronaphthalen-2-yl)-4-methylpent-3-en-1-yl (9Z,12E)-octadeca-9,12-dienoate; Homo sapiens [An 2007]
- (1R)-1-(5,8-dihydroxy-1,4-dioxo-1,4-dihydronaphthalen-2-yl)-4-methylpent-3-en-1-yl 3-methylbutanoate; Homo sapiens [An 2007]
- (1R)-1-(5,8-dihydroxy-1,4-dioxo-1,4-dihydronaphthalen-2-yl)-4-methylpent-3-en-1-yl benzoate; Homo sapiens [An 2007]
- (1R)-1-(5,8-dihydroxy-1,4-dioxo-1,4-dihydronaphthalen-2-yl)-4-methylpent-3-en-1-yl butanoate; Homo sapiens [An 2007]
- (1R)-1-(5,8-dihydroxy-1,4-dioxo-1,4-dihydronaphthalen-2-yl)-4-methylpent-3-en-1-yl pent-4-enoate; Homo sapiens [An 2007]
- (1R)-1-(5,8-dihydroxy-1,4-dioxo-1,4-dihydronaphthalen-2-yl)-4-methylpent-3-en-1-yl pentanoate; Homo sapiens [An 2007]
- (1R)-1-(5,8-dihydroxy-1,4-dioxo-1,4-dihydronaphthalen-2-yl)-4-methylpent-3-en-1-yl propanoate; Homo sapiens [An 2007]
- (1R,3R,7R)-1-[(1S)-1-hydroxypropyl]-3,7-diphenyl-6-[(1S)-1-phenylethyl]-2-oxa-6-azaspiro[3.3]heptan-5-one (45% inhibition, reference standard lovastatin, literature data reference IC50 = 0.012 mM, 0.0168 mM when concurrently tested); Mammalia [Benfatti 2007]
- (1R,3R,7S)-1-[(1S)-1-hydroxypropyl]-3,7-diphenyl-6-[(1S)-1-phenylethyl]-2-oxa-6-azaspiro[3.3]heptan-5-one (0.01 mM, 66% inhibition); Oryctolagus cuniculus [Benfatti 2007]
- (1R,3R,7S)-1-[(1S)-1-hydroxypropyl]-3,7-diphenyl-6-[(1S)-1-phenylethyl]-2-oxa-6-azaspiro[3.3]heptan-5-one (66% inhibition, reference standard lovastatin, literature data reference IC50 = 0.012 mM, 0.0168 mM when concurrently tested); Mammalia [Benfatti 2007]
- (1S)-1-[(1R,3R,5R)-3,5-diphenyl-6-[(1S)-1-phenylethyl]-2-oxa-6-azaspiro[3.3]hept-1-yl]propan-1-ol (0.01 mM, 45% inhibition); Oryctolagus cuniculus [Benfatti 2007]
- (24R)-ethylcholest-5-ene-3,7-diol; Homo sapiens [Lee 2008]
- (2R,4bR,6S,6aS,12R,12aS,12bS,14aS)-12-hydroxy-2-(2-methoxyphenyl)-4a,6a,12b-trimethyl-11-oxo-9-(pyridin-3-yl)-4,4a,4b,5,6,6a,12,12a,12b,13,14,14a-dodecahydro-2H,11H-pyrano[3'',4'':5',6']pyrano[3',2':5,6]naphtho[2,1-d][1,3]dioxin-6-yl 4-cyanobenzoate; Homo sapiens [Ohtawa 2013c]
- (2R,4bR,6S,6aS,12R,12aS,12bS,14aS)-12-hydroxy-4a,6a,12b-trimethyl-11-oxo-2-phenyl-9-(pyridin-3-yl)-4,4a,4b,5,6,6a,12,12a,12b,13,14,14a-dodecahydro-2H,11H-pyrano[3'',4'':5',6']pyrano[3',2':5,6]naphtho[2,1-d][1,3]dioxin-6-yl 2-chlorobenzoate; Homo sapiens [Ohtawa 2013c]
- (2R,4bR,6S,6aS,12R,12aS,12bS,14aS)-12-hydroxy-4a,6a,12b-trimethyl-11-oxo-2-phenyl-9-(pyridin-3-yl)-4,4a,4b,5,6,6a,12,12a,12b,13,14,14a-dodecahydro-2H,11H-pyrano[3'',4'':5',6']pyrano[3',2':5,6]naphtho[2,1-d][1,3]dioxin-6-yl 2-cyanobenzoate; Homo sapiens [Ohtawa 2013c]
- (2R,4bR,6S,6aS,12R,12aS,12bS,14aS)-12-hydroxy-4a,6a,12b-trimethyl-11-oxo-2-phenyl-9-(pyridin-3-yl)-4,4a,4b,5,6,6a,12,12a,12b,13,14,14a-dodecahydro-2H,11H-pyrano[3'',4'':5',6']pyrano[3',2':5,6]naphtho[2,1-d][1,3]dioxin-6-yl 2-fluorobenzoate; Homo sapiens [Ohtawa 2013c]
- (2R,4bR,6S,6aS,12R,12aS,12bS,14aS)-12-hydroxy-4a,6a,12b-trimethyl-11-oxo-2-phenyl-9-(pyridin-3-yl)-4,4a,4b,5,6,6a,12,12a,12b,13,14,14a-dodecahydro-2H,11H-pyrano[3'',4'':5',6']pyrano[3',2':5,6]naphtho[2,1-d][1,3]dioxin-6-yl 2-methoxybenzoate; Homo sapiens [Ohtawa 2013c]
- (2R,4bR,6S,6aS,12R,12aS,12bS,14aS)-12-hydroxy-4a,6a,12b-trimethyl-11-oxo-2-phenyl-9-(pyridin-3-yl)-4,4a,4b,5,6,6a,12,12a,12b,13,14,14a-dodecahydro-2H,11H-pyrano[3'',4'':5',6']pyrano[3',2':5,6]naphtho[2,1-d][1,3]dioxin-6-yl 3-bromobenzoate; Homo sapiens [Ohtawa 2013c]
- (2R,4bR,6S,6aS,12R,12aS,12bS,14aS)-12-hydroxy-4a,6a,12b-trimethyl-11-oxo-2-phenyl-9-(pyridin-3-yl)-4,4a,4b,5,6,6a,12,12a,12b,13,14,14a-dodecahydro-2H,11H-pyrano[3'',4'':5',6']pyrano[3',2':5,6]naphtho[2,1-d][1,3]dioxin-6-yl 3-chlorobenzoate; Homo sapiens [Ohtawa 2013c]
- (2R,4bR,6S,6aS,12R,12aS,12bS,14aS)-12-hydroxy-4a,6a,12b-trimethyl-11-oxo-2-phenyl-9-(pyridin-3-yl)-4,4a,4b,5,6,6a,12,12a,12b,13,14,14a-dodecahydro-2H,11H-pyrano[3'',4'':5',6']pyrano[3',2':5,6]naphtho[2,1-d][1,3]dioxin-6-yl 3-cyanobenzoate; Homo sapiens [Ohtawa 2013c]
- (2R,4bR,6S,6aS,12R,12aS,12bS,14aS)-12-hydroxy-4a,6a,12b-trimethyl-11-oxo-2-phenyl-9-(pyridin-3-yl)-4,4a,4b,5,6,6a,12,12a,12b,13,14,14a-dodecahydro-2H,11H-pyrano[3'',4'':5',6']pyrano[3',2':5,6]naphtho[2,1-d][1,3]dioxin-6-yl 3-fluorobenzoate; Homo sapiens [Ohtawa 2013c]
- (2R,4bR,6S,6aS,12R,12aS,12bS,14aS)-12-hydroxy-4a,6a,12b-trimethyl-11-oxo-2-phenyl-9-(pyridin-3-yl)-4,4a,4b,5,6,6a,12,12a,12b,13,14,14a-dodecahydro-2H,11H-pyrano[3'',4'':5',6']pyrano[3',2':5,6]naphtho[2,1-d][1,3]dioxin-6-yl 3-methoxybenzoate; Homo sapiens [Ohtawa 2013c]
- (2R,4bR,6S,6aS,12R,12aS,12bS,14aS)-12-hydroxy-4a,6a,12b-trimethyl-11-oxo-2-phenyl-9-(pyridin-3-yl)-4,4a,4b,5,6,6a,12,12a,12b,13,14,14a-dodecahydro-2H,11H-pyrano[3'',4'':5',6']pyrano[3',2':5,6]naphtho[2,1-d][1,3]dioxin-6-yl 4-bromobenzoate; Homo sapiens [Ohtawa 2013c]
- (2R,4bR,6S,6aS,12R,12aS,12bS,14aS)-12-hydroxy-4a,6a,12b-trimethyl-11-oxo-2-phenyl-9-(pyridin-3-yl)-4,4a,4b,5,6,6a,12,12a,12b,13,14,14a-dodecahydro-2H,11H-pyrano[3'',4'':5',6']pyrano[3',2':5,6]naphtho[2,1-d][1,3]dioxin-6-yl 4-chlorobenzoate; Homo sapiens [Ohtawa 2013c]
- (2R,4bR,6S,6aS,12R,12aS,12bS,14aS)-12-hydroxy-4a,6a,12b-trimethyl-11-oxo-2-phenyl-9-(pyridin-3-yl)-4,4a,4b,5,6,6a,12,12a,12b,13,14,14a-dodecahydro-2H,11H-pyrano[3'',4'':5',6']pyrano[3',2':5,6]naphtho[2,1-d][1,3]dioxin-6-yl 4-cyanobenzoate; Homo sapiens [Ohtawa 2013c]
- (2R,4bR,6S,6aS,12R,12aS,12bS,14aS)-12-hydroxy-4a,6a,12b-trimethyl-11-oxo-2-phenyl-9-(pyridin-3-yl)-4,4a,4b,5,6,6a,12,12a,12b,13,14,14a-dodecahydro-2H,11H-pyrano[3'',4'':5',6']pyrano[3',2':5,6]naphtho[2,1-d][1,3]dioxin-6-yl 4-fluorobenzoate; Homo sapiens [Ohtawa 2013c]
- (2R,4bR,6S,6aS,12R,12aS,12bS,14aS)-12-hydroxy-4a,6a,12b-trimethyl-11-oxo-2-phenyl-9-(pyridin-3-yl)-4,4a,4b,5,6,6a,12,12a,12b,13,14,14a-dodecahydro-2H,11H-pyrano[3'',4'':5',6']pyrano[3',2':5,6]naphtho[2,1-d][1,3]dioxin-6-yl 4-formylbenzoate; Homo sapiens [Ohtawa 2013c]
- (2R,4bR,6S,6aS,12R,12aS,12bS,14aS)-12-hydroxy-4a,6a,12b-trimethyl-11-oxo-2-phenyl-9-(pyridin-3-yl)-4,4a,4b,5,6,6a,12,12a,12b,13,14,14a-dodecahydro-2H,11H-pyrano[3'',4'':5',6']pyrano[3',2':5,6]naphtho[2,1-d][1,3]dioxin-6-yl 4-methoxybenzoate; Homo sapiens [Ohtawa 2013c]
- (2R,4bR,6S,6aS,12R,12aS,12bS,14aS)-12-hydroxy-4a,6a,12b-trimethyl-11-oxo-2-phenyl-9-(pyridin-3-yl)-4,4a,4b,5,6,6a,12,12a,12b,13,14,14a-dodecahydro-2H,11H-pyrano[3'',4'':5',6']pyrano[3',2':5,6]naphtho[2,1-d][1,3]dioxin-6-yl 4-nitrobenzoate; Homo sapiens [Ohtawa 2013c]
- (2R,4bR,6S,6aS,12R,12aS,12bS,14aS)-12-hydroxy-4a,6a,12b-trimethyl-2-(2-methylphenyl)-11-oxo-9-(pyridin-3-yl)-4,4a,4b,5,6,6a,12,12a,12b,13,14,14a-dodecahydro-2H,11H-pyrano[3'',4'':5',6']pyrano[3',2':5,6]naphtho[2,1-d][1,3]dioxin-6-yl 4-cyanobenzoate; Homo sapiens [Ohtawa 2013c]
- (2R,4bR,6S,6aS,12R,12aS,12bS,14aS)-12-hydroxy-4a,6a,12b-trimethyl-2-(2-methylphenyl)-11-oxo-9-(pyridin-3-yl)-4,4a,4b,5,6,6a,12,12a,12b,13,14,14a-dodecahydro-2H,11H-pyrano[3'',4'':5',6']pyrano[3',2':5,6]naphtho[2,1-d][1,3]dioxin-6-yl 4-fluorobenzoate; Homo sapiens [Ohtawa 2013c]
- (2R,4bR,6S,6aS,12R,12aS,12bS,14aS)-12-hydroxy-4a,6a,12b-trimethyl-2-(3-methylphenyl)-11-oxo-9-(pyridin-3-yl)-4,4a,4b,5,6,6a,12,12a,12b,13,14,14a-dodecahydro-2H,11H-pyrano[3'',4'':5',6']pyrano[3',2':5,6]naphtho[2,1-d][1,3]dioxin-6-yl 4-cyanobenzoate; Homo sapiens [Ohtawa 2013c]
- (2R,4bR,6S,6aS,12R,12aS,12bS,14aS)-12-hydroxy-4a,6a,12b-trimethyl-2-(3-methylphenyl)-11-oxo-9-(pyridin-3-yl)-4,4a,4b,5,6,6a,12,12a,12b,13,14,14a-dodecahydro-2H,11H-pyrano[3'',4'':5',6']pyrano[3',2':5,6]naphtho[2,1-d][1,3]dioxin-6-yl 4-fluorobenzoate; Homo sapiens [Ohtawa 2013c]
- (2R,4bR,6S,6aS,12R,12aS,12bS,14aS)-12-hydroxy-4a,6a,12b-trimethyl-2-(4-methylphenyl)-11-oxo-9-(pyridin-3-yl)-4,4a,4b,5,6,6a,12,12a,12b,13,14,14a-dodecahydro-2H,11H-pyrano[3'',4'':5',6']pyrano[3',2':5,6]naphtho[2,1-d][1,3]dioxin-6-yl 4-cyanobenzoate; Homo sapiens [Ohtawa 2013c]
- (2R,4bR,6S,6aS,12R,12aS,12bS,14aS)-12-hydroxy-4a,6a,12b-trimethyl-2-(4-methylphenyl)-11-oxo-9-(pyridin-3-yl)-4,4a,4b,5,6,6a,12,12a,12b,13,14,14a-dodecahydro-2H,11H-pyrano[3'',4'':5',6']pyrano[3',2':5,6]naphtho[2,1-d][1,3]dioxin-6-yl 4-fluorobenzoate; Homo sapiens [Ohtawa 2013c]
- (2R,4bR,6S,6aS,12R,12aS,12bS,14aS)-12-hydroxy-4a,6a,12b-trimethyl-2-(naphthalen-2-yl)-11-oxo-9-(pyridin-3-yl)-4,4a,4b,5,6,6a,12,12a,12b,13,14,14a-dodecahydro-2H,11H-pyrano[3'',4'':5',6']pyrano[3',2':5,6]naphtho[2,1-d][1,3]dioxin-6-yl 4-cyanobenzoate; Homo sapiens [Ohtawa 2013c]
- (2R,4bR,6S,6aS,12R,12aS,12bS,14aS)-2-(2,4-dimethylphenyl)-12-hydroxy-4a,6a,12b-trimethyl-11-oxo-9-(pyridin-3-yl)-4,4a,4b,5,6,6a,12,12a,12b,13,14,14a-dodecahydro-2H,11H-pyrano[3'',4'':5',6']pyrano[3',2':5,6]naphtho[2,1-d][1,3]dioxin-6-yl 4-cyanobenzoate; Homo sapiens [Ohtawa 2013c]
- (2R,4bR,6S,6aS,12R,12aS,12bS,14aS)-2-(2,6-dimethylphenyl)-12-hydroxy-4a,6a,12b-trimethyl-11-oxo-9-(pyridin-3-yl)-4,4a,4b,5,6,6a,12,12a,12b,13,14,14a-dodecahydro-2H,11H-pyrano[3'',4'':5',6']pyrano[3',2':5,6]naphtho[2,1-d][1,3]dioxin-6-yl 4-cyanobenzoate; Homo sapiens [Ohtawa 2013c]
- (2R,4bR,6S,6aS,12R,12aS,12bS,14aS)-2-(2-fluorophenyl)-12-hydroxy-4a,6a,12b-trimethyl-11-oxo-9-(pyridin-3-yl)-4,4a,4b,5,6,6a,12,12a,12b,13,14,14a-dodecahydro-2H,11H-pyrano[3'',4'':5',6']pyrano[3',2':5,6]naphtho[2,1-d][1,3]dioxin-6-yl 4-cyanobenzoate; Homo sapiens [Ohtawa 2013c]
- (2S)-2-[(5aR,6R,8R,9aR,10R)-6-(acetyloxy)-10-hydroxy-5a-methyl-1-oxo-3-(pyridin-3-yl)-6,7,8,9,9a,10-hexahydro-1H,5aH-pyrano[4,3-b][1]benzopyran-8-yl]propane-1,2-diyl diacetate (compound exhibits potent activity against isoform ACAT2 and greater selectivity for ACAT2 than for ACAT1, ratio of IC50 value for ACTA1/ACAT2 is above 1000); Homo sapiens [Zhan 2016]
- (3R,5R,7R,8S)-7-ethyl-8-hydroxy-3,5-diphenyl-2-[(1S)-1-phenylethyl]-6-oxa-2-azaspiro[3.4]octan-1-one (0.01 mM, 23% inhibition); Oryctolagus cuniculus [Benfatti 2007]
- (3R,5S,7S,8R)-7-ethyl-8-hydroxy-3,5-diphenyl-2-[(1R)-1-phenylethyl]-6-oxa-2-azaspiro[3.4]octan-1-one (27% inhibition, reference standard lovastatin, literature data reference IC50 = 0.012 mM, 0.0168 mM when concurrently tested); Mammalia [Benfatti 2007]
- (3S,4aR,6S,6aS,12R,12aS,12bS)-12-hydroxy-4,6a,12b-trimethyl-11-oxo-3-(propanoyloxy)-4-[(propanoyloxy)methyl]-9-(pyridin-3-yl)-1,3,4,4a,5,6,6a,12,12a,12b-decahydro-2H,11H-naphtho[2,1-b]pyrano[3,4-e]pyran-6-yl 4-cyanobenzoate; Homo sapiens [Ohtawa 2013b]
- (3S,4aR,6S,6aS,12R,12aS,12bS)-12-hydroxy-4,6a,12b-trimethyl-3-[(2-methylpropanoyl)oxy]-4-[[(2-methylpropanoyl)oxy]methyl]-11-oxo-9-(pyridin-3-yl)-1,3,4,4a,5,6,6a,12,12a,12b-decahydro-2H,11H-naphtho[2,1-b]pyrano[3,4-e]pyran-6-yl 4-cyanobenzoate; Homo sapiens [Ohtawa 2013b]
- (3S,4aR,6S,6aS,12R,12aS,12bS)-3-(acetyloxy)-12-hydroxy-4,6a,12b-trimethyl-11-oxo-4-(propylcarbamoyl)-9-(pyridin-3-yl)-1,3,4,4a,5,6,6a,12,12a,12b-decahydro-2H,11H-naphtho[2,1-b]pyrano[3,4-e]pyran-6-yl 4-cyanobenzoate; Homo sapiens [Ohtawa 2013b]
- (3S,4aR,6S,6aS,12R,12aS,12bS)-3-(acetyloxy)-12-hydroxy-4,6a,12b-trimethyl-11-oxo-4-[(propanoyloxy)methyl]-9-(pyridin-3-yl)-1,3,4,4a,5,6,6a,12,12a,12b-decahydro-2H,11H-naphtho[2,1-b]pyrano[3,4-e]pyran-6-yl 4-cyanobenzoate; Homo sapiens [Ohtawa 2013b]
- (3S,4aR,6S,6aS,12R,12aS,12bS)-3-(acetyloxy)-12-hydroxy-4,6a,12b-trimethyl-11-oxo-4-[[(3-phenylpropanoyl)oxy]methyl]-9-(pyridin-3-yl)-1,3,4,4a,5,6,6a,12,12a,12b-decahydro-2H,11H-naphtho[2,1-b]pyrano[3,4-e]pyran-6-yl 4-cyanobenzoate; Homo sapiens [Ohtawa 2013b]
- (3S,4aR,6S,6aS,12R,12aS,12bS)-3-(acetyloxy)-12-hydroxy-4,6a,12b-trimethyl-4-[[(2-methylpropanoyl)oxy]methyl]-11-oxo-9-(pyridin-3-yl)-1,3,4,4a,5,6,6a,12,12a,12b-decahydro-2H,11H-naphtho[2,1-b]pyrano[3,4-e]pyran-6-yl 4-cyanobenzoate; Homo sapiens [Ohtawa 2013b]
- (3S,4aR,6S,6aS,12R,12aS,12bS)-3-(acetyloxy)-12-hydroxy-4-[(2-methoxy-2-oxoethyl)carbamoyl]-4,6a,12b-trimethyl-11-oxo-9-(pyridin-3-yl)-1,3,4,4a,5,6,6a,12,12a,12b-decahydro-2H,11H-naphtho[2,1-b]pyrano[3,4-e]pyran-6-yl 4-cyanobenzoate; Homo sapiens [Ohtawa 2013b]
- (3S,4aR,6S,6aS,12R,12aS,12bS)-3-(acetyloxy)-4-[(2-ethoxy-2-oxoethyl)carbamoyl]-12-hydroxy-4,6a,12b-trimethyl-11-oxo-9-(pyridin-3-yl)-1,3,4,4a,5,6,6a,12,12a,12b-decahydro-2H,11H-naphtho[2,1-b]pyrano[3,4-e]pyran-6-yl 4-cyanobenzoate; Homo sapiens [Ohtawa 2013b]
- (3S,4aR,6S,6aS,12R,12aS,12bS)-3-(acetyloxy)-4-[(acetyloxy)methyl]-12-hydroxy-4,6a,12b-trimethyl-11-oxo-9-(pyridin-3-yl)-1,3,4,4a,5,6,6a,12,12a,12b-decahydro-2H,11H-naphtho[2,1-b]pyrano[3,4-e]pyran-6-yl 2,3,4-trifluorobenzoate; Homo sapiens [Ohtawa 2013a]
- (3S,4aR,6S,6aS,12R,12aS,12bS)-3-(acetyloxy)-4-[(acetyloxy)methyl]-12-hydroxy-4,6a,12b-trimethyl-11-oxo-9-(pyridin-3-yl)-1,3,4,4a,5,6,6a,12,12a,12b-decahydro-2H,11H-naphtho[2,1-b]pyrano[3,4-e]pyran-6-yl 2-chlorobenzoate; Homo sapiens [Ohtawa 2013a]
- (3S,4aR,6S,6aS,12R,12aS,12bS)-3-(acetyloxy)-4-[(acetyloxy)methyl]-12-hydroxy-4,6a,12b-trimethyl-11-oxo-9-(pyridin-3-yl)-1,3,4,4a,5,6,6a,12,12a,12b-decahydro-2H,11H-naphtho[2,1-b]pyrano[3,4-e]pyran-6-yl 2-cyanobenzoate; Homo sapiens [Ohtawa 2013a]
- (3S,4aR,6S,6aS,12R,12aS,12bS)-3-(acetyloxy)-4-[(acetyloxy)methyl]-12-hydroxy-4,6a,12b-trimethyl-11-oxo-9-(pyridin-3-yl)-1,3,4,4a,5,6,6a,12,12a,12b-decahydro-2H,11H-naphtho[2,1-b]pyrano[3,4-e]pyran-6-yl 2-fluorobenzoate; Homo sapiens [Ohtawa 2013a]
- (3S,4aR,6S,6aS,12R,12aS,12bS)-3-(acetyloxy)-4-[(acetyloxy)methyl]-12-hydroxy-4,6a,12b-trimethyl-11-oxo-9-(pyridin-3-yl)-1,3,4,4a,5,6,6a,12,12a,12b-decahydro-2H,11H-naphtho[2,1-b]pyrano[3,4-e]pyran-6-yl 2-iodobenzoate; Homo sapiens [Ohtawa 2013a]
- (3S,4aR,6S,6aS,12R,12aS,12bS)-3-(acetyloxy)-4-[(acetyloxy)methyl]-12-hydroxy-4,6a,12b-trimethyl-11-oxo-9-(pyridin-3-yl)-1,3,4,4a,5,6,6a,12,12a,12b-decahydro-2H,11H-naphtho[2,1-b]pyrano[3,4-e]pyran-6-yl 2-methoxybenzoate; Homo sapiens [Ohtawa 2013a]
- (3S,4aR,6S,6aS,12R,12aS,12bS)-3-(acetyloxy)-4-[(acetyloxy)methyl]-12-hydroxy-4,6a,12b-trimethyl-11-oxo-9-(pyridin-3-yl)-1,3,4,4a,5,6,6a,12,12a,12b-decahydro-2H,11H-naphtho[2,1-b]pyrano[3,4-e]pyran-6-yl 2-methylbenzoate; Homo sapiens [Ohtawa 2013a]
- (3S,4aR,6S,6aS,12R,12aS,12bS)-3-(acetyloxy)-4-[(acetyloxy)methyl]-12-hydroxy-4,6a,12b-trimethyl-11-oxo-9-(pyridin-3-yl)-1,3,4,4a,5,6,6a,12,12a,12b-decahydro-2H,11H-naphtho[2,1-b]pyrano[3,4-e]pyran-6-yl 3-(methylsulfanyl)benzoate; Homo sapiens [Ohtawa 2013a]
- (3S,4aR,6S,6aS,12R,12aS,12bS)-3-(acetyloxy)-4-[(acetyloxy)methyl]-12-hydroxy-4,6a,12b-trimethyl-11-oxo-9-(pyridin-3-yl)-1,3,4,4a,5,6,6a,12,12a,12b-decahydro-2H,11H-naphtho[2,1-b]pyrano[3,4-e]pyran-6-yl 3-bromobenzoate; Homo sapiens [Ohtawa 2013a]
- (3S,4aR,6S,6aS,12R,12aS,12bS)-3-(acetyloxy)-4-[(acetyloxy)methyl]-12-hydroxy-4,6a,12b-trimethyl-11-oxo-9-(pyridin-3-yl)-1,3,4,4a,5,6,6a,12,12a,12b-decahydro-2H,11H-naphtho[2,1-b]pyrano[3,4-e]pyran-6-yl 3-chlorobenzoate; Homo sapiens [Ohtawa 2013a]
- (3S,4aR,6S,6aS,12R,12aS,12bS)-3-(acetyloxy)-4-[(acetyloxy)methyl]-12-hydroxy-4,6a,12b-trimethyl-11-oxo-9-(pyridin-3-yl)-1,3,4,4a,5,6,6a,12,12a,12b-decahydro-2H,11H-naphtho[2,1-b]pyrano[3,4-e]pyran-6-yl 3-cyanobenzoate; Homo sapiens [Ohtawa 2013a]
- (3S,4aR,6S,6aS,12R,12aS,12bS)-3-(acetyloxy)-4-[(acetyloxy)methyl]-12-hydroxy-4,6a,12b-trimethyl-11-oxo-9-(pyridin-3-yl)-1,3,4,4a,5,6,6a,12,12a,12b-decahydro-2H,11H-naphtho[2,1-b]pyrano[3,4-e]pyran-6-yl 3-ethenylbenzoate; Homo sapiens [Ohtawa 2013a]
- (3S,4aR,6S,6aS,12R,12aS,12bS)-3-(acetyloxy)-4-[(acetyloxy)methyl]-12-hydroxy-4,6a,12b-trimethyl-11-oxo-9-(pyridin-3-yl)-1,3,4,4a,5,6,6a,12,12a,12b-decahydro-2H,11H-naphtho[2,1-b]pyrano[3,4-e]pyran-6-yl 3-fluoro-4-methoxybenzoate; Homo sapiens [Ohtawa 2013a]
- (3S,4aR,6S,6aS,12R,12aS,12bS)-3-(acetyloxy)-4-[(acetyloxy)methyl]-12-hydroxy-4,6a,12b-trimethyl-11-oxo-9-(pyridin-3-yl)-1,3,4,4a,5,6,6a,12,12a,12b-decahydro-2H,11H-naphtho[2,1-b]pyrano[3,4-e]pyran-6-yl 3-fluoro-4-methylbenzoate; Homo sapiens [Ohtawa 2013a]
- (3S,4aR,6S,6aS,12R,12aS,12bS)-3-(acetyloxy)-4-[(acetyloxy)methyl]-12-hydroxy-4,6a,12b-trimethyl-11-oxo-9-(pyridin-3-yl)-1,3,4,4a,5,6,6a,12,12a,12b-decahydro-2H,11H-naphtho[2,1-b]pyrano[3,4-e]pyran-6-yl 3-fluoro-4-nitrobenzoate; Homo sapiens [Ohtawa 2013a]
- (3S,4aR,6S,6aS,12R,12aS,12bS)-3-(acetyloxy)-4-[(acetyloxy)methyl]-12-hydroxy-4,6a,12b-trimethyl-11-oxo-9-(pyridin-3-yl)-1,3,4,4a,5,6,6a,12,12a,12b-decahydro-2H,11H-naphtho[2,1-b]pyrano[3,4-e]pyran-6-yl 3-fluorobenzoate; Homo sapiens [Ohtawa 2013a]
- (3S,4aR,6S,6aS,12R,12aS,12bS)-3-(acetyloxy)-4-[(acetyloxy)methyl]-12-hydroxy-4,6a,12b-trimethyl-11-oxo-9-(pyridin-3-yl)-1,3,4,4a,5,6,6a,12,12a,12b-decahydro-2H,11H-naphtho[2,1-b]pyrano[3,4-e]pyran-6-yl 3-iodobenzoate; Homo sapiens [Ohtawa 2013a]
- (3S,4aR,6S,6aS,12R,12aS,12bS)-3-(acetyloxy)-4-[(acetyloxy)methyl]-12-hydroxy-4,6a,12b-trimethyl-11-oxo-9-(pyridin-3-yl)-1,3,4,4a,5,6,6a,12,12a,12b-decahydro-2H,11H-naphtho[2,1-b]pyrano[3,4-e]pyran-6-yl 3-methoxybenzoate; Homo sapiens [Ohtawa 2013a]
- (3S,4aR,6S,6aS,12R,12aS,12bS)-3-(acetyloxy)-4-[(acetyloxy)methyl]-12-hydroxy-4,6a,12b-trimethyl-11-oxo-9-(pyridin-3-yl)-1,3,4,4a,5,6,6a,12,12a,12b-decahydro-2H,11H-naphtho[2,1-b]pyrano[3,4-e]pyran-6-yl 3-methylbenzoate; Homo sapiens [Ohtawa 2013a]
- (3S,4aR,6S,6aS,12R,12aS,12bS)-3-(acetyloxy)-4-[(acetyloxy)methyl]-12-hydroxy-4,6a,12b-trimethyl-11-oxo-9-(pyridin-3-yl)-1,3,4,4a,5,6,6a,12,12a,12b-decahydro-2H,11H-naphtho[2,1-b]pyrano[3,4-e]pyran-6-yl 4-(2lambda~5~-triaza-1,2-dien-2-yl)benzoate; Homo sapiens [Ohtawa 2013a]
- (3S,4aR,6S,6aS,12R,12aS,12bS)-3-(acetyloxy)-4-[(acetyloxy)methyl]-12-hydroxy-4,6a,12b-trimethyl-11-oxo-9-(pyridin-3-yl)-1,3,4,4a,5,6,6a,12,12a,12b-decahydro-2H,11H-naphtho[2,1-b]pyrano[3,4-e]pyran-6-yl 4-(methylsulfanyl)benzoate; Homo sapiens [Ohtawa 2013a]

Enzyme: EC 2.3.1.26: sterol O-acyltransferase.

References:
[Sgoutas 1970] Sgoutas, D.S. Effect of geometry and position of ethylenic bond upon acyl coenzyme A: cholesterol-O-acyltransferase (1970), Biochemistry, 9, 1826-1833.
[Taketani 1979] Taketani, S.; Nishino, T.; Katsuki, H. Characterization of sterol-ester synthetase in Saccharomyces cerevisiae (1979), Biochim. Biophys. Acta, 575, 148-155.
[Billheimer 1985] Billheimer, J.T. Cholesterol acyltransferase (1985), Methods Enzymol., 111, 286-293.
[Chang 1983] Chang, T.Y.; Doolittle, G.M. Acyl coenzyme A:cholesterol O-acyltransferase (1983), The Enzymes, 3rd Ed. (Boyer, P. D. , ed. ), 16, 523-539.
[Simpson 1980] Simpson, E.R.; Burkhart, M.F. Acyl CoA:cholesterol acyl transferase activity in human placental microsomes: inhibition by progesterone (1980), Arch. Biochem. Biophys., 200, 79-85.
[Doolittle 1982a] Doolittle, G.M.; Chang, T.Y. Solubilization, partial purification, and reconstitution in phosphatidylcholine-cholesterol liposomes of acyl-CoA:cholesterol acyltransferase (1982), Biochemistry, 21, 674-679.
[Helgerud 1981] Helgerud, P.; Saarem, K.; Norum, K.R. Acyl-CoA:cholesterol acyltransferase in human small intestine: its activity and some properties of the enzymic reaction (1981), J. Lipid Res., 22, 271-277.
[Erickson 1980] Erickson, S.K.; Shrewsbury, M.A.; Brooks, C.; Meyer, D.J. Rat liver acyl-coenzyme A:cholesterol acyltransferase: its regulation in vivo and some of its properties in vitro (1980), J. Lipid Res., 21, 930-941.
[Balasubramaniam 1978] Balasubramaniam, S.; Venkatesan, S.; Mitropoulos, K.A.; Peters, T.J. The submicrosomal localization of acyl-coenzyme A-cholesterol acyltransferase and its substrate, and of cholesteryl esters in rat liver (1978), Biochem. J., 174, 863-872.
[Marco 1986] Marco, C.; Morillas, L.G.; Garcia-Peregrin, E. Acyl coenzyme A:cholesterol acyltransferase in neonatal chick brain (1986), Biochim. Biophys. Acta, 875, 599-604.
[Brecher 1980] Brecher, P.; Chan, C.T. Properties of acyl-CoA:cholesterol O-acyltransferase in aortic microsomes from atherosclerotic rabbits (1980), Biochim. Biophys. Acta, 617, 458-471.
[Suckling 1983] Suckling, K.E.; Tocher, D.R.; Smellie, C.G.; Boyd, G.S. In vitro regulation of bovine adrenal cortical acyl-CoA: cholesterol acyltransferase and comparison with the rat liver enzyme (1983), Biochim. Biophys. Acta, 753, 422-429.
[Doolittle 1982b] Doolittle, G.M.; Chang, T.Y. Acyl-CoA:cholesterol acyltransferase in Chinese hamster ovary cells. Enzyme activity determined after reconstitution in phospholipid/cholesterol liposomes (1982), Biochim. Biophys. Acta, 713, 529-537.
[Kaduce 1978] Kaduce, T.L.; Schmidt, R.W.; Spector, A.A. Acylcoenzyme A:cholesterol acyltransferase activity: solubilization and reconstitution in liposomes (1978), Biochem. Biophys. Res. Commun., 81, 462-468.
[Einarsson 1989] Einarsson, K.; Benthin, L.; Ewerth, S.; Heller, G.; Staehlberg, D.; Angelin, B. Studies on acyl-coenzyme A:cholesterol acyltransferase activity in human liver microsomes (1989), J. Lipid Res., 30, 739-746.
[Cadigan 1988] Cadigan, K.M.; Chang, T.Y. A simple method for reconstitution of CHO cell and human fibroblast acyl coenzyme A:cholesterol acyltransferase activity into liposomes (1988), J. Lipid Res., 29, 1683-1692.
[Kwok 1984] Kwok, C.T.; Smith, J.L.; Pillay, S.P.; Hardie, I.R. Inactivation of acyl-CoA:cholesterol acyltransferase by magnesium-ATP in rat liver microsomes (1984), Biochem. Int., 8, 271-282.
[Cheng 1995] Cheng, D.; Chang C.C.Y.; Qu, X.; Chang, T. Activation of acyl-coenzyme A:cholesterol acyltransferase by cholesterol or by oxysterol in a cell-free system (1995), J. Biol. Chem., 270, 685-695.
[Uelmen 1995] Uelmen, P.J.; Oka, K.; Sullivan, M.; Chang, C.C.Y.; Chang, T.Y.; Chan, L. Tissue-specific expression and cholesterol regulation of acylcoenzyme A:cholesterol acyltransferase (ACAT) in mice (1995), J. Biol. Chem., 270, 26192-26201.
[Bhuvaneswaran 1997] Bhuvaneswaran, C.; Synouri-Vrettakou, S.; Mitropoulos, K.A. Activation of acyl-CoA:cholesterol acyltransferase in rat liver microsomes by 25-hydroxycholesterol (1997), Biochem. Pharmacol., 53, 27-34.
[Kerkhoff 1997] Kerkhoff, C.; Beuck, M.; Threige-Rasmussen, J.; Spener, F.; Knudsen, J.; Schmitz, G. Acyl-CoA binding protein (ACBP) regulates acyl-CoA:cholesterol acyltransferase (ACAT) in human mononuclear phagocytes (1997), Biochim. Biophys. Acta, 1346, 163-172.
[Chang 1997] Chang, T.Y.; Chang, C.C.Y.; Cheng, D. Acyl-coenzyme A:cholesterol acyltransferase (1997), Annu. Rev. Biochem., 66, 613-638.
[Vajda 1999] Vajda, K.; Ferguson, M.W.J.; Shand, J.H.; Noble, R.C.; Speake, B.K. Activities of acyl-CoA:cholesterol acyltransferase and cholesteryl ester hydrolase in the yolk sac membrane of the alligator (Alligator mississippiensis) embryo (1999), Comp. Biochem. Physiol. B, 122, 301-307.
[Kim 2004] Kim, K.Y.; Shin, Y.K.; Park, J.C.; Kim, J.H.; Yang, H.; Han, D.M.; Paik, Y.K. Molecular cloning and biochemical characterization of Candida albicans acyl-CoA:sterol acyltransferase, a potential target of antifungal agents (2004), Biochem. Biophys. Res. Commun., 319, 911-919.
[Liu 2005] Liu, J.; Chang, C.C.; Westover, E.J.; Covey, D.F.; Chang, T.Y. Investigating the allosterism of acyl coenzyme A: cholesterol acyltransferase (ACAT) by using various sterols: in vitro and intact cell studies (2005), Biochem. J., 391, 389-397.
[Zhang 2003] Zhang, Y.; Yu, C.; Liu, J.; Spencer, T.A.; Chang, C.C.; Chang, T.Y. Cholesterol is superior to 7-ketocholesterol or 7 alpha-hydroxycholesterol as an allosteric activator for acyl-coenzyme A:cholesterol acyltransferase 1 (2003), J. Biol. Chem., 278, 11642-11647.
[Benfatti 2007] Benfatti, F.; Cardillo, G.; Gentilucci, L.; Tolomelli, A. Synthesis and biological evaluation of unprecedented classes of spiro-beta-lactams and azido-beta-lactams as acyl-CoA:cholesterol acyltransferase inhibitors (2007), Bioorg. Med. Chem. Lett., 17, 1946-1950.
[Pramfalk 2007] Pramfalk, C.; Angelin, B.; Eriksson, M.; Parini, P. Cholesterol regulates ACAT2 gene expression and enzyme activity in human hepatoma cells (2007), Biochem. Biophys. Res. Commun., 364, 402-409.
[An 2007] An, S.; Park, Y.; Paik, Y.; Jeong, T.; Lee, W.S. Human ACAT inhibitory effects of shikonin derivatives from Lithospermum erythrorhizon (2007), Bioorg. Med. Chem. Lett., 17, 1112-1116.
[Lee 2008] Lee, J.H.; Ryu, Y.B.; Lee, B.W.; Kim, J.H.; Lee, W.S.; Park, Y.; Jeong, T.; Park, K.H. Human acyl-CoA:cholesterol acyltransferase (hACAT) inhibitory activities of triterpenoids from roots of Glycine max (L.) merr (2008), Bull. Korean Chem. Soc., 29, 615-619.
[Hans 2008] Hans, C.P.; Zerfaoui, M.; Naura, A.S.; Catling, A.; Boulares, A.H. Differential effects of PARP inhibition on vascular cell survival and ACAT-1 expression favouring atherosclerotic plaque stability (2008), Cardiovasc. Res., 78, 429-439.
[He 2007] He, P.; Cheng, B.; Wang, Y.; Wang, H. Effect of tumor necrosis factor-alpha on acyl coenzyme A: cholesteryl acyltransferase activity and ACAT1 gene expression in THP-1 macrophages (2007), J. Huazhong Univ. Sci. Technol. Med. Sci., 27, 170-172.
[Chang 2010] Chang, C.C.; Miyazaki, A.; Dong, R.; Kheirollah, A.; Yu, C.; Geng, Y.; Higgs, H.N.; Chang, T.Y. Purification of recombinant acyl-coenzyme A:cholesterol acyltransferase 1 (ACAT1) from H293 cells and binding studies between the enzyme and substrates using difference intrinsic fluorescence spectroscopy (2010), Biochemistry, 49, 9957-9963.
[Rogers 2012] Rogers, M.A.; Liu, J.; Kushnir, M.M.; Bryleva, E.; Rockwood, A.L.; Meikle, A.W.; Shapiro, D.; Vaisman, B.L.; Remaley, A.T.; Chang, C.C.; Chang, T.Y. Cellular pregnenolone esterification by acyl-CoA:cholesterol acyltransferase (2012), J. Biol. Chem., 287, 17483-17492.
[Ohtawa 2013a] Ohtawa, M.; Yamazaki, H.; Ohte, S.; Matsuda, D.; Ohshiro, T.; Rudel, L.L.; Omura, S.; Tomoda, H.; Nagamitsu, T. Synthesis and structure-activity relationship of pyripyropene A derivatives as potent and selective acyl-CoA:cholesterol acyltransferase 2 (ACAT2) inhibitors: part 1 (2013), Bioorg. Med. Chem. Lett., 23, 1285-1287.
[Ohtawa 2013b] Ohtawa, M.; Yamazaki, H.; Matsuda, D.; Ohshiro, T.; Rudel, L.L.; Omura, S.; Tomoda, H.; Nagamitsu, T. Synthesis and structure-activity relationship of pyripyropene A derivatives as potent and selective acyl-CoA:cholesterol acyltransferase 2 (ACAT2) inhibitors: part 2 (2013), Bioorg. Med. Chem. Lett., 23, 2659-2662.
[Ohtawa 2013c] Ohtawa, M.; Yamazaki, H.; Ohte, S.; Matsuda, D.; Ohshiro, T.; Rudel, L.L.; Omura, S.; Tomoda, H.; Nagamitsu, T. Synthesis and structure-activity relationship of pyripyropene A derivatives as potent and selective acyl-CoA:cholesterol acyltransferase 2 (ACAT2) inhibitors: part 3 (2013), Bioorg. Med. Chem. Lett., 23, 3798-3801.
[Rogers 2015] Rogers, M.A.; Liu, J.; Song, B.L.; Li, B.L.; Chang, C.C.; Chang, T.Y. Acyl-CoA:cholesterol acyltransferases (ACATs/SOATs): enzymes with multiple sterols as substrates and as activators (2015), J. Steroid Biochem. Mol. Biol., 151, 102-107.
[Zhan 2015] Zhan, Y.; Zhang, X.W.; Xiong, Y.; Li, B.L.; Nan, F.J. Design and synthesis of simple, yet potent and selective non-ring-A pyripyropene A-based inhibitors of acyl-coenzyme A: cholesterol acyltransferase 2 (ACAT2) (2015), Org. Biomol. Chem., 14, 747-751.
[Zhan 2016] Zhan, Y.; Zhang, X.; Xiong, Y.; Li, B.; Nan, F. Design and synthesis of simple, yet potent and selective non-ring-A pyripyropene A-based inhibitors of acyl-coenzyme A Cholesterol acyltransferase 2 (ACAT2) (2016), Org. Biomol. Chem., 14, 747-751 .